Phosphatidylethanolamine biosynthesis in Rhizobium etli (strain CIAT 652)

Class: Phospholipid metabolism

Sub-pathway: phosphatidylethanolamine from CDP-diacylglycerol
Step 2 of 2: Phosphatidylserine decarboxylase proenzyme, gene psd (RHECIAT_CH0001480), UniProt B3PUR0, EC 4.1.1.65
  a 1,2-diacyl-sn-glycero-3-phospho-L-serine + H(+) = a 1,2-diacyl-sn-glycero-3-phosphoethanolamine + CO2 [RHEA:20828]
  Cofactors: pyruvate
  Location: Cell membrane; Peripheral membrane protein
  Evidence for the pathway: by sequence model
